# WD repeat-containing protein 61
KEGG ortholog K12602
Symbol: WDR61, REC14, SKI8

Pathways
- RNA degradation (map03018)

Functional classification
- KEGG Orthology (KO) > Brite Hierarchies > Protein families: genetic information processing > Messenger RNA biogenesis
- Messenger RNA biogenesis > Eukaryotic type > mRNA degradation factors > 3'-5' decay > Ski complex

Genes in model organisms
- Homo sapiens (human): SKIC8
- Mus musculus (house mouse): Skic8
- Drosophila melanogaster (fruit fly): CG3909
- Arabidopsis thaliana (thale cress): VIP3
- Rattus norvegicus (rat): Skic8
- Danio rerio (zebrafish): skic8
- Oryza sativa japonica (Japanese rice): 4351059

References
- Kim J et al. The human PAF1 complex acts in chromatin transcription elongation both independently and cooperatively with SII/TFIIS. Cell 140:491-503 (2010) doi:10.1016/j.cell.2009.12.050
